MNXR112689: L-tyrosine:pyruvate aminotransferase

Reaction: L-alanine (MNXM1105732) + 3-(4-hydroxyphenyl)pyruvate (MNXM153) = pyruvate (MNXM23) + L-tyrosine (MNXM76)
Mass and charge balanced.
EC numbers: 2.6.1.12 (alanine--oxo-acid transaminase); 2.6.1.58 (phenylalanine(histidine) transaminase)

The same reaction in each source database:
- KEGG R09254 (L-tyrosine:pyruvate aminotransferase): L-Tyrosine + Pyruvate <=> 3-(4-Hydroxyphenyl)pyruvate + L-Alanine
- MetaCyc RXN3O-4157: L-tyrosine + pyruvate <=> 3-(4-hydroxyphenyl)pyruvate + L-alanine
- SABIO-RK 9834: Pyruvate + L-Tyrosine = L-Alanine + 3-(4-Hydroxyphenyl)pyruvate
- ModelSEED rxn16114 (L-tyrosine:pyruvate aminotransferase; R09254): Pyruvate + L-Tyrosine = L-Alanine + p-hydroxyphenylpyruvate
- ModelSEED rxn38670 (RXN3O-4157.e; L-tyrosine:pyruvate aminotransferase): Pyruvate + L-Tyrosine = L-Alanine + p-hydroxyphenylpyruvate
